A biosynthetic gene cluster
Organism: Streptomyces cyanogenus (NCBI taxon 80860)
Biosynthetic class: PKS, Type II; saccharide, hybrid/tailoring (glycosyltransferase lanGT1; glycosyltransferase lanGT2; glycosyltransferase lanGT3; glycosyltransferase lanGT4)
Locus: AF080235.1
Annotation: completeness partial, quality questionable.

Genes, in cluster order
- lanE (AAD13534.1; 491 aa, + strand): oxygenase homolog. predicted role: biosynthetic, additional
- lanF (AAD13535.1; 109 aa, + strand): cyclase homolog. predicted role: biosynthetic, additional
- lanA (AAD13536.1; 424 aa, + strand): B-ketoacyl-ACP synthase homolog. predicted role: biosynthetic; domain order PKS_KS(Iterative-KS)
- lanB (AAD13537.1; 406 aa, + strand): chain length factor homolog. predicted role: biosynthetic; domain order PKS_KS(Iterative-KS)
- lanC (AAD13538.1; 89 aa, + strand): acyl carrier protein homolog. predicted role: biosynthetic, additional; domain order ACP
- lanD (AAD13539.1; 261 aa, + strand): reductase homolog. predicted role: biosynthetic, additional
- lanL (AAD13540.1; 319 aa, + strand): cyclase homolog. predicted role: biosynthetic, additional; domain order Polyketide_cyc2 - Polyketide_cyc2
- LanM2 (AAD13541.1; 522 aa, + strand): Dehydratase. predicted role: biosynthetic, additional
- lanN (AAD13542.1; 222 aa, + strand): reductase homolog. predicted role: biosynthetic, additional
- lanO (AAD13543.1; 193 aa, + strand): reductase homolog
- lanP1 (AAD13544.1; 524 aa, + strand): decarboxylase homolog. predicted role: biosynthetic, additional
- lanG (AAD13545.1; 355 aa, + strand): NDP-hexose synthetase homolog. predicted role: biosynthetic, additional; domains NTP_transf_3
- lanH14 (AAD13546.1; 326 aa, + strand): NDP-hexose 4,6-dehydratase homolog. predicted role: biosynthetic, additional; domain order NAD_binding_4
- lanQ (AAD13547.1; 434 aa, + strand): NDP-hexose 3,4-dehydratase homolog. predicted role: biosynthetic, additional; domains DegT_DnrJ_EryC1
- lanR (AAD13548.1; 253 aa, + strand): 4-keto reductase homolog. predicted role: biosynthetic, additional; domains RmlD_sub_bind
- lanS (AAD13549.1; 469 aa, + strand): NDP-hexose 2,3-dehydratase homolog
- lanT (AAD13550.1; 321 aa, + strand): oxidoreductase homolog. predicted role: biosynthetic, additional
- lanU (AAD13551.1; 215 aa, + strand): LanU
- LanV (AAD13552.1; 253 aa, + strand): bifunctional reductase + aromatase. predicted role: biosynthetic, additional; domain order PKS_KR
- lanGT2 (AAD13553.1; 373 aa, + strand): D-olivose-transferase. predicted role: biosynthetic; domains MGT
- lanX (AAD13554.1; 147 aa, + strand): LanX
- lanGT1 (AAD13555.1; 390 aa, + strand): glycosyl transferase homolog. predicted role: biosynthetic; domains MGT
- lanK (AAD13556.1; 192 aa, - strand): TetR-like regulatory protein. predicted role: regulatory
- lanJ (AAD13557.1; 517 aa, + strand): LanJ. predicted role: transport
- lanZ1 (AAD13558.1; 192 aa, + strand): NDP-hexose 3,5-epimerase homolog. predicted role: biosynthetic, additional; domains dTDP_sugar_isom
- lanGT3 (AAD13559.1; 401 aa, + strand): D-olivosyltransferase. predicted role: biosynthetic; domains MGT
- lanZ2 (AAD13560.1; 328 aa, + strand): impacts the formation of the sugar side chain. predicted role: biosynthetic, additional; domains NTP_transf_3
- lanZ3 (AAD13561.1; 326 aa, + strand): NDP-hexose 4-keto reductase homolog. predicted role: biosynthetic, additional; domains RmlD_sub_bind
- lanGT4 (AAD13562.1; 417 aa, + strand): L-rhodinosyltransferase. predicted role: biosynthetic; domains MGT
- lanZ4 (AAD13563.1; 200 aa, + strand): reductase homolog
- lanZ5 (AAD13564.1; 397 aa, + strand): bifunctional oxygenase-dehydratase. predicted role: biosynthetic, additional
- lanZ6 (AAD13565.1; 238 aa, + strand): LanZ6. predicted role: biosynthetic, additional; domain order ACPS

References: PMID 9933932, PMID 2358402, PMID 10397496, PMID 9621686, PMID 22454092, PMID 20583594, PMID 18537830, PMID 17786405, PMID 15123249, PMID 16283688, PMID 16039521, PMID 19352642, PMID 25581707, PMID 21513888, PMID 11755402, PMID 15977274, PMID 15515090, doi:10.7164/antibiotics.43.492, doi:10.1016/s0960-894x(99)00261-9

This cluster makes landomycin A (MIBiG BGC0000239).

Compounds
- landomycin A: C55H74O22, 1086.4672 Da; class Polycyclic polyketide; SMILES C[C@@H]1O[C@H](CC[C@@H]1O)O[C@@H]1C[C@H](O[C@@H]2[C@@H](C)O[C@H](C[C@H]2O)O[C@H]2CC[C@H](O[C@@H]3C[C@H](O[C@@H]4[C@@H](C)O[C@H](C[C@H]4O)OC4=CC=C(O)C5=C4C(=O)C4=C(C5=O)C5=C(O)C=C(C)C=C5C[C@H]4O)O[C@H](C)[C@H]3O)O[C@H]2C)O[C@H](C)[C@H]1O; bioactivity: antibacterial, cytotoxic; structure evidence: NMR [doi:10.7164/antibiotics.43.492]; database ids npatlas:NPA04350, chebi:70064, chemspider:8164333, pubchem:368342